MNXR181087: alcohol dehydrogenase [NAD(P)+]

Reaction: NADH (MNXM10) + (E)-hex-2-enal (MNXM1369480) + H(+) (MNXM1) = (3Z)-hex-3-en-1-ol (MNXM1108072) + NAD(+) (MNXM8)
Mass and charge balanced.
Compounds:
- NADH (MNXM10; chebi:57945), C21H27N7O14P2, charge -2, SMILES NC(=O)C1=CN([C@@H]2O[C@H](COP(=O)([O-])OP(=O)([O-])OC[C@H]3O[C@@H](N4C=NC5=C4N=CN=C5N)[C@H](O)[C@@H]3O)[C@@H](O)[C@H]2O)C=CC1
- (E)-hex-2-enal (MNXM1369480; chebi:28913), C6H10O, charge 0, SMILES CCC/C=C/C=O
- H(+) (MNXM1; mnx:PROTON), H, charge 1, SMILES [H+]
- (3Z)-hex-3-en-1-ol (MNXM1108072; chebi:28857), C6H12O, charge 0, SMILES CC/C=C\CCO
- NAD(+) (MNXM8; chebi:57540), C21H26N7O14P2, charge -1, SMILES NC(=O)C1=CC=C[N+]([C@@H]2O[C@H](COP(=O)([O-])OP(=O)([O-])OC[C@H]3O[C@@H](N4C=NC5=C4N=CN=C5N)[C@H](O)[C@@H]3O)[C@@H](O)[C@H]2O)=C1
EC numbers: 1.1.1.71 (alcohol dehydrogenase [NAD(P)(+)])

The same reaction in each source database:
- ModelSEED rxn35751 (alcohol dehydrogenase [NAD(P)+]; ALCOHOL-DEHYDROGENASE-NADP+-RXN.c.metaexp.CIS-3-HEXENOL_NAD_NADH_TRANS-2-HEXENAL; alcohol dehydrogenase [NAD(P)]; alcohol:NAD(P)+ oxidoreductase; aldehyde reductase (NADPH/NADH); retinal reductase): NAD + 3-Hexenol = NADH + H+ + Leaf aldehyde
